Reaction: NAD+ + Histone N6-acetyl-L-lysine + H2O <=> Nicotinamide + Histone-L-lysine + O-Acetyl-ADP-ribose + H+
KEGG reaction R10633

## Equation
NAD+ + Histone N6-acetyl-L-lysine + H2O <=> Nicotinamide + Histone-L-lysine + O-Acetyl-ADP-ribose + H+

## Compounds
H2O (C00001, H2O)
NAD+ (C00003, C21H28N7O14P2)
H+ (C00080, H)
Nicotinamide (C00153, C6H6N2O)
Histone N6-acetyl-L-lysine (C01997, C9H15N3O3R2)
Histone-L-lysine (C02415, C7H13N3O2R2)
O-Acetyl-ADP-ribose (C20658, C17H25N5O15P2)

## Substrate-product pairs
NAD+ / Nicotinamide (RC00033)
Histone N6-acetyl-L-lysine / Histone-L-lysine (RC00096)

## Pathways
Nicotinate and nicotinamide metabolism (map00760)
Metabolic pathways (map01100)

## Enzymes
protein acetyllysine N-acetyltransferase (EC 2.3.1.286)

## Orthologs
NAD-dependent protein deacetylase SIR2 (SIR2, K11121): budding yeast SIR2, HST4, HST1, HST3, HST2
NAD-dependent protein deacetylase sirtuin 1 (SIRT1, SIR2L1, K11411): human SIRT1
NAD-dependent protein deacetylase sirtuin 2 (SIRT2, SIR2L2, K11412): human SIRT2
NAD-dependent protein deacetylase sirtuin 3 (SIRT3, SIR2L3, K11413): human SIRT3
NAD-dependent protein deacetylase/lipoamidase sirtuin 4 (SIRT4, SIR2L4, K11414): human SIRT4; Arabidopsis SRT2
NAD-dependent protein deacetylase sirtuin 5 (SIRT5, SIR2L5, K11415): human SIRT5
NAD-dependent protein deacetylase sirtuin 6 (SIRT6, SIR2L6, K11416): human SIRT6; Arabidopsis SRT1
NAD-dependent protein deacetylase sirtuin 7 (SIRT7, SIR2L7, K11417): human SIRT7
NAD-dependent protein deacetylase/lipoamidase (cobB, srtN, K12410): E. coli cobB
